Relations of Homo sapiens RPL38 in Comparative Toxicogenomics Database, through Pathway Commons
Pathway Commons computed the links between genes from records about chemicals. Many just mean that two genes share a chemical or a treatment in the cited papers.

RPL38 has its expression controlled by ESR2 [PMID 20884965]; FGF2 [PMID 37664457].
RPL38 has its state changed by AQP7 [PMID 11972053, 32406909]; AQP9 [PMID 11972053, 19341753, 32406909]; AS3MT [PMID 28537708, 32406909]; CTSL [PMID 23968587, 32406909]; GSTO1 [PMID 16930657, 32406909]; OGA; PNP [PMID 12928150, 19248796, 32406909]; SLCO1B1 [PMID 16479312, 32406909].
RPL38 is affected by 17beta-estradiol [PMID 23019147]; 4,4'-sulfonyldiphenol [PMID 34186270]; Copper [PMID 24690739]; N(alpha)-methyl-L-tryptophan [PMID 31054353]; Selenium [PMID 19244175]; Vitamin E [PMID 19244175]; Zinc deficiency [PMID 18356318]; aristolochic acid A [PMID 33212167]; arsenite(3-) [PMID 23974009, 32406909]; benzo[a]pyrene [PMID 33278487]; benzo[a]pyrene diol epoxide I [PMID 19150397, 20018196]; bisphenol A [PMID 21786754, 30903817]; bisphenol F [PMID 34186270]; chloropicrin [PMID 26352163]; disulfiram [PMID 24690739]; diuron [PMID 35967413]; enzyme inhibitor [PMID 23301498]; genistein [PMID 20884965]; ivermectin [PMID 32959892]; methylmercury chloride [PMID 34089799]; potassium dichromate [PMID 11678601]; ribonucleotide; sodium arsenite [PMID 30528433]; sunitinib [PMID 31533062].
RPL38 is in a complex with G3BP1.